Relations of Homo sapiens PLK5 in HumanCyc, through Pathway Commons
These relations were computed from reaction records, so a cited paper may support only one of the underlying steps.

PLK5 catalyses a step that follows the step catalysed by OGA [PMID 11788610].